Arabidopsis thaliana: enzymatic reactions outside pathways, EC 4.2

Source: AraCyc

Reactions:
- 2-(3'-methylthio)propylmalate <=> 3-(3'-methylthio)propylmalate (EC 4.2.1.bn; RXNQT-4164)
   enzyme: methylthioalkylmalate isomerase, encoded by AT2G43100.1, AT4G13430.1; evidence: experimental, PMID 19597944
- (2E,6E)-farnesyl diphosphate => β-acoradiene + diphosphate (EC 4.2.3; RXN-8423)
   enzyme: β-acoradiene synthase, encoded by AT3G29410.1, AT4G20210.1, AT1G66020.1, AT3G32030.1, AT3G14540.1, AT2G37140.1, AT1G48800.1, AT1G48820.1, AT3G29110.1, AT1G70080.1, AT4G20230.2, AT1G33750.1, AT4G15870.1, AT3G14520.1, AT3G14490.1, AT1G31950.3; evidence: computational
   enzyme: β-acoradiene synthase, encoded by AT5G44630.1; located in cytosol; evidence: experimental, PMID 15918888
- a rhamnogalacturonan type I + H2O <=> [rhamnogalacturonan I oligosaccharide]-α-L-rhamnose + 4-deoxy-4,5-unsaturated α-D-galactopyranosyluronate-[rhamnogalacturonan I oligosaccharide] (EC 4.2.2.23; RXN-12173)
   enzyme: rhamnogalacturonan endolyase, encoded by AT4G37950.1, AT1G09890.3, AT1G65210.1, AT1G09880.3, AT4G24430.1, AT4G38030.1, AT2G22620.1, AT1G09910.1; evidence: computational
- (2E,6E)-farnesyl diphosphate => (+)-α-barbatene + diphosphate (EC 4.2.3.69; RXN-8417)
   enzyme: (+)-α-barbatene synthase, encoded by AT1G31950.3, AT1G33750.1, AT3G14520.1, AT1G48800.1, AT4G15870.1, AT3G29110.1, AT2G37140.1, AT3G14490.1, AT3G32030.1, AT4G20210.1, AT1G70080.1, AT1G66020.1, AT3G29410.1, AT3G14540.1, AT4G20230.2, AT1G48820.1; evidence: computational
   enzyme: (+)-α-barbatene synthase, encoded by AT5G44630.1; located in cytosol; evidence: experimental, PMID 15918888
- geranyl diphosphate => (-)-sabinene + diphosphate (EC 4.2.3.109; RXN-12981)
   enzyme: 1,8-cineole synthase, encoded by AT3G25830.1
- 2-(5'-methylthio)pentylmalate <=> 3-(5'-methylthio)pentylmalate (EC 4.2.1.bn; RXNQT-4170)
   enzyme: methylthioalkylmalate isomerase, encoded by AT2G43100.1, AT4G13430.1; evidence: experimental, PMID 19597944
- (2E,6E)-farnesyl diphosphate => (-)-α-cuprenene + diphosphate (EC 4.2.3.95; RXN-8426)
   enzyme: α-cuprenene synthase, encoded by AT4G20230.2, AT1G70080.1, AT4G20210.1, AT3G14520.1, AT1G31950.3, AT3G29410.1, AT3G32030.1, AT1G48820.1, AT1G48800.1, AT1G66020.1, AT3G14540.1, AT3G29110.1, AT4G15870.1, AT2G37140.1, AT3G14490.1, AT1G33750.1; evidence: computational
   enzyme: α-cuprenene synthase, encoded by AT5G44630.1; located in cytosol; evidence: experimental, PMID 15918888
- (2R,3S)-3-isopropylmalate <=> (2S)-2-isopropylmalate (EC 4.2.1.33; RXN-13163)
   enzyme: 3-isopropylmalate dehydratase, encoded by AT3G58990.1, AT2G43100.1, AT4G13430.1; evidence: computational
   enzyme: AT2G43090.1, encoded by AT2G43090.1; evidence: computational
- 2 H+ + (9Z,11E,14Z)-(13S)-hydroperoxyoctadeca-(9,11,14)-trienoate <=> (9Z)-(13S)-12,13-epoxyoctadeca-9,11-dienoate + H2O (EC 4.2.1.92; HYDROPEROXIDE-DEHYDRATASE-RXN)
   enzyme: allene oxide synthase, encoded by CYP74A1 (AT5G42650.1); evidence: experimental, PMID 16831431, 9778849
- geranyl diphosphate + H2O => (-)-(4S)-α-terpineol + diphosphate (EC 4.2.3.111; RXN-5101)
   enzyme: (-)-(4S)-α-terpineol synthase, encoded by TPS-Cin (AT3G25820.1); evidence: author statement, PMID 15299125
- (1S,2R)-1-C-(indol-3-yl)glycerol 3-phosphate + L-serine <=> L-tryptophan + H2O + D-glyceraldehyde 3-phosphate (EC 4.2.1.20; TRYPSYN-RXN)
   enzyme: tryptophan synthase, encoded by AT4G02610.1; located in chloroplast; evidence: experimental, PMID 7476868
   enzyme: tryptophan synthase, encoded by AT4G27070.1; evidence: computational, experimental, PMID 1840915
   enzyme: tryptophan synthase, encoded by AT5G28237.1, TSBType2 (AT5G38530.1); evidence: computational
   enzyme: tryptophan synthase, encoded by AT3G54640.1; evidence: experimental, PMID 7476868
   enzyme: tryptophan synthase, encoded by AT5G54810.1; located in plastid; evidence: experimental, PMID 1840915
- (24R,25R)-3α,7α,12α,24-tetrahydroxy-5β-cholestanoyl CoA <=> (24E)-3α,7α,12α-trihydroxy-5β-cholest-24-enoyl-CoA + H2O (EC 4.2.1.107; 4.2.1.107-RXN)
   enzyme: 3α,7α,12αtrihydroxy-5β-cholest-24-enoyl-CoA dehydratase, encoded by AT5G42890.1; evidence: computational
- geranyl diphosphate => (4R)-limonene + diphosphate (EC 4.2.3.20; 4.2.3.20-RXN)
   enzyme: (R)-limonene synthase, encoded by AT3G25810.1; evidence: experimental, PMID 12566586. Note: There is a much higher proportion of (4S)-limonene detected than (4R)-limonene [92% (-)-4S, 8% (+)-4R] [PMID 12566586].
- (S)-3-hydroxybutanoyl-CoA <=> H2O + crotonyl-CoA (EC 4.2.1.150; RXN-11667)
   enzyme: (S)-3-hydroxybutanoyl-CoA dehydrogenase, encoded by AT4G16210.1; evidence: computational
- ATP + (S)-NADPHX <=> NADPH + ADP + phosphate + H+ (EC 4.2.1.93; RXN-13139)
   enzyme: ATP-dependent NAD(P)H-hydrate dehydratase, encoded by AT5G19150.1; evidence: computational
- (2E,6E)-farnesyl diphosphate => δ-cuprenene + diphosphate (EC 4.2.3; RXN-8431)
   enzyme: δ-cuprenene synthase, encoded by AT1G48820.1, AT1G70080.1, AT3G14490.1, AT1G48800.1, AT4G20230.2, AT4G20210.1, AT4G15870.1, AT1G33750.1, AT3G14520.1, AT3G14540.1, AT2G37140.1, AT1G66020.1, AT1G31950.3, AT3G32030.1, AT3G29110.1, AT3G29410.1; evidence: computational
   enzyme: δ-cuprenene synthase, encoded by AT5G44630.1; located in cytosol; evidence: experimental, PMID 15918888
- (2E,6E)-farnesyl diphosphate => α-copaene + diphosphate (EC 4.2.3.133; RXN-8416)
   enzyme: α-copaene synthase, encoded by AT5G23960.1; evidence: experimental, PMID 12566586, 15918888
- (2E,6E)-farnesyl diphosphate => (Z) γ-bisabolene + diphosphate (EC 4.2.3.40; RXN-10005)
   enzyme: (Z)-γ-bisabolene synthase, encoded by AT5G48110.1, AT4G13280.2, AT2G23230.2, AT3G29190.1, AT4G20200.1; evidence: computational
   enzyme: (Z)-γ-bisabolene synthase, encoded by AT4G13280.1, AT4G13300.1; evidence: experimental, PMID 16297850
- geranyl diphosphate + H2O => (3S)-linalool + diphosphate (EC 4.2.3.25; 4.2.3.25-RXN)
   enzyme: S-linalool synthase, encoded by AT1G61680.1; evidence: experimental, PMID 12566586
- 2-(4'-methylthio)butylmalate <=> 3-(4'-methylthio)butylmalate (EC 4.2.1.bn; RXNQT-4167)
   enzyme: methylthioalkylmalate isomerase, encoded by AT2G43100.1, AT4G13430.1; evidence: experimental, PMID 19597944
- (2E,6E)-farnesyl diphosphate => isobazzanene + diphosphate (EC 4.2.3; RXN-8419)
   enzyme: isobazzanene synthase, encoded by AT1G66020.1, AT1G48800.1, AT1G48820.1, AT1G70080.1, AT1G31950.3, AT3G29410.1, AT3G14520.1, AT3G32030.1, AT1G33750.1, AT4G20230.2, AT3G29110.1, AT4G15870.1, AT3G14540.1, AT3G14490.1, AT4G20210.1, AT2G37140.1; evidence: computational
   enzyme: isobazzanene synthase, encoded by AT5G44630.1; located in cytosol; evidence: experimental, PMID 15918888
- (2E,6E)-farnesyl diphosphate => (+)-thujopsene + diphosphate (EC 4.2.3.79; RXN-8418)
   enzyme: (+)-thujopsene synthase, encoded by AT2G37140.1, AT1G33750.1, AT3G29410.1, AT3G14490.1, AT1G31950.3, AT1G48800.1, AT1G48820.1, AT3G14540.1, AT3G29110.1, AT4G20210.1, AT4G20230.2, AT4G15870.1, AT3G14520.1, AT1G66020.1, AT3G32030.1, AT1G70080.1; evidence: computational
   enzyme: (+)-thujopsene synthase, encoded by AT5G44630.1; located in cytosol; evidence: experimental, PMID 15918888
- geranyl diphosphate => tricyclene + diphosphate (EC 4.2.3.105; RXN-5121)
   enzyme: tricyclene synthase, encoded by TPS03 (AT4G16740.1); evidence: computational
   enzyme: myrcene synthase, encoded by TPS10 (AT2G24210.1)
- a (3R)-3-hydroxyacyl-CoA <=> a cis-2-enoyl-CoA + H2O (EC 4.2.1.17; RXN-17475)
   enzyme: AT5G55190.1, encoded by AT5G55190.1
   enzyme: AT5G20010.1, encoded by AT5G20010.1
   enzyme: AT5G20020.1, encoded by AT5G20020.1
   enzyme: enoyl-CoA hydratase, encoded by AT3G06860.1, AIM1 (AT4G29010.1)
- (2E,6E)-farnesyl diphosphate => α-chamigrene + diphosphate (EC 4.2.3; RXN-8428)
   enzyme: α-chamigrene synthase, encoded by AT1G31950.3, AT1G48820.1, AT3G29110.1, AT1G70080.1, AT3G32030.1, AT4G15870.1, AT2G37140.1, AT1G66020.1, AT3G14540.1, AT3G29410.1, AT1G33750.1, AT4G20210.1, AT3G14520.1, AT4G20230.2, AT3G14490.1, AT1G48800.1; evidence: computational
   enzyme: α-chamigrene synthase, encoded by AT5G44630.1; located in cytosol; evidence: experimental, PMID 15918888
- (24E)-3α,7α-dihydroxy-5β-cholest-24-enoyl-CoA + H2O <=> (24R,25R)-3α,7α,24-trihydroxy-5β-cholestanoyl CoA (EC 4.2.1.107; RXN-9847)
   enzyme: 3α,7α,12αtrihydroxy-5β-cholest-24-enoyl-CoA dehydratase, encoded by AT5G42890.1; evidence: computational
- 2-(6'-methylthio)hexylmalate <=> 3-(6'-methylthio)hexylmalate (EC 4.2.1.bn; RXNQT-4173)
   enzyme: methylthioalkylmalate isomerase, encoded by AT2G43100.1; evidence: experimental, PMID 19493961
   enzyme: methylthioalkylmalate isomerase, encoded by AT4G13430.1; evidence: experimental, PMID 19597944
- citrate <=> D-threo-isocitrate (EC 4.2.1.3; RXN-14047)
   enzyme: aconitate hydratase, encoded by AT5G54950.1, ACO3 (AT2G05710.1), ACO2 (AT4G26970.1), ACO1 (AT4G35830.1); evidence: computational
- 2-(7'-methylthio)heptylmalate <=> 3-(7'-methylthio)heptylmalate (EC 4.2.1.bn; RXNQT-4176)
   enzyme: methylthioalkylmalate isomerase, encoded by AT4G13430.1; evidence: experimental, PMID 19597944
   enzyme: methylthioalkylmalate isomerase, encoded by AT2G43100.1; evidence: experimental, PMID 19493961
- geranyl diphosphate => α-thujene + diphosphate (EC 4.2.3; RXN-5105)
   enzyme: 1,8-cineole synthase, encoded by AT3G25830.1, TPS-Cin (AT3G25820.1)
   enzyme: monoterpene synthese [multifunctional], encoded by AT3G25810.1
- a pectate <=> n unsaturated pectate oligosaccharide (EC 4.2.2.2; 4.2.2.2-RXN)
   enzyme: pectate lyase, encoded by AT5G48900.1, AT1G67750.1, AT4G24780.1, AT3G01270.1, AT3G24670.1, AT5G55720.1, AT3G24230.1, AT3G27400.2, AT5G15110.1, AT5G09280.1, AT3G07010.1, AT4G22090.1, AT4G13210.2, AT3G53190.1, AT5G63180.1, AT1G11920.1, AT3G55140.1, AT5G04310.1, AT3G09540.1, AT1G30350.1, AT4G13710.1, AT4G22080.1, AT1G04680.1, AT2G02720.1; evidence: computational
   enzyme: pectate lyase, encoded by AT3G54920.1; evidence: computational, PMID 12215508
   enzyme: pectate lyase, encoded by AT1G14420.1; evidence: computational, PMID 9278171
- (2E,6E)-farnesyl diphosphate => (+)-β-chamigrene + diphosphate (EC 4.2.3.78; RXN-8424)
   enzyme: (+)-β-chamigrene synthase, encoded by AT2G37140.1, AT1G48820.1, AT3G29410.1, AT4G20230.2, AT1G70080.1, AT3G29110.1, AT1G66020.1, AT1G31950.3, AT1G33750.1, AT1G48800.1, AT4G15870.1, AT3G32030.1, AT3G14540.1, AT3G14520.1, AT4G20210.1, AT3G14490.1; evidence: computational
   enzyme: (+)-β-chamigrene synthase, encoded by AT5G44630.1; located in cytosol; evidence: experimental, PMID 15918888
- (2E,6E)-farnesyl diphosphate => β-sesquiphellandrene + diphosphate (EC 4.2.3.123; RXN-8430)
   enzyme: β-sesquiphellandrene synthase, encoded by AT2G37140.1, AT1G48800.1, AT3G14520.1, AT3G32030.1, AT3G14490.1, AT3G29410.1, AT1G31950.3, AT3G14540.1, AT4G15870.1, AT4G20230.2, AT1G70080.1, AT4G20210.1, AT3G29110.1, AT1G33750.1, AT1G66020.1, AT1G48820.1; evidence: computational
   enzyme: β-sesquiphellandrene synthase, encoded by AT5G44630.1; located in cytosol; evidence: experimental, PMID 15918888
- (2E,6E)-farnesyl diphosphate => (S)-β-bisabolene + diphosphate (EC 4.2.3.55; RXN-8429)
   enzyme: β-bisabolene synthase, encoded by AT5G44630.1; located in cytosol; evidence: experimental, PMID 15918888
- geranyl diphosphate => (+)-2-carene + diphosphate (EC 4.2.3; RXN-5122)
   enzyme: myrcene synthase, encoded by TPS10 (AT2G24210.1)
- (2E,6E)-farnesyl diphosphate => (+)-β-barbatene + diphosphate (EC 4.2.3; RXN-8421)
   enzyme: (+)-β-barbatene synthase, encoded by AT1G48820.1, AT4G20230.2, AT1G70080.1, AT1G66020.1, AT3G29410.1, AT1G33750.1, AT3G14490.1, AT2G37140.1, AT1G31950.3, AT3G14520.1, AT3G14540.1, AT3G32030.1, AT3G29110.1, AT1G48800.1, AT4G20210.1, AT4G15870.1; evidence: computational
   enzyme: (+)-β-barbatene synthase, encoded by AT5G44630.1; located in cytosol; evidence: experimental, PMID 15918888
- cyanate + hydrogencarbonate + 3 H+ => ammonium + 2 CO2 (EC 4.2.1.104; RXN-12893)
   enzyme: cyanase, encoded by AT3G23490.1; evidence: computational
- geranyl diphosphate <=> pinene + diphosphate (EC 4.2.3.14; 4.2.3.14-RXN)
   enzyme: pinene synthase, encoded by AT3G25810.1; evidence: experimental, PMID 12566586
- (2E,6E)-farnesyl diphosphate => α-zingiberene + diphosphate (EC 4.2.3.65; RXN-8425)
   enzyme: α-zingiberene synthase, encoded by AT1G33750.1, AT1G48820.1, AT3G32030.1, AT4G20210.1, AT1G31950.3, AT1G48800.1, AT3G14490.1, AT1G66020.1, AT2G37140.1, AT3G29410.1, AT3G29110.1, AT1G70080.1, AT3G14540.1, AT3G14520.1, AT4G20230.2, AT4G15870.1; evidence: computational
   enzyme: α-zingaberene synthase, encoded by AT5G44630.1; located in cytosol; evidence: experimental, PMID 15918888
- (3S)-2,3-epoxy-2,3-dihydrosqualene + H2O => lupan-3β,20-diol (EC 4.2.1.128; RXN-12338)
   enzyme: lupan-3β,20-diol synthase, encoded by AT1G78970.1, LUP2 (AT1G78960.1); evidence: computational
- carbonic acid <=> H2O + CO2 (EC 4.2.1.1; CARBODEHYDRAT-RXN)
   enzyme: carbonate dehydratase, encoded by AT1G08065.1, AT1G08080.1, AT4G33580.2, AT3G52720.1, AT4G21000.1, AT4G20990.1, AT1G58180.2, AT5G04180.1, AT5G56330.1, AT1G70410.2, AT2G28210.1, AT1G23730.1; evidence: computational
   enzyme: carbonate dehydratase, encoded by CA2 (AT5G14740.1); evidence: computational, experimental, PMID 7520589
   enzyme: carbonate dehydratase, encoded by CA1 (AT3G01500.2); evidence: computational, experimental, PMID 1463847, 8029363, 7520589
